Organism: Homo sapiens

Regulation collected from pathway and interaction resources:
1. BIRC6+RPS27A complex activates [this gene product] [SIGNOR; PMID 34199813]
2. BIRC6+UBA52 complex activates [this gene product] [SIGNOR; PMID 34199813]
3. BIRC6+UBB complex activates [this gene product] [SIGNOR; PMID 34199813]
4. BIRC6+UBC complex activates [this gene product] [SIGNOR; PMID 34199813]
5. RPS27A+UBE2A complex activates [this gene product] [SIGNOR; PMID 34199813]
6. RPS27A+UBE2B complex activates [this gene product] [SIGNOR; PMID 34199813]
7. RPS27A+UBE2C complex activates [this gene product] [SIGNOR; PMID 34199813]
8. RPS27A+UBE2D1 complex activates [this gene product] [SIGNOR; PMID 34199813]
9. RPS27A+UBE2D2 complex activates [this gene product] [SIGNOR; PMID 34199813]
10. RPS27A+UBE2D3 complex activates [this gene product] [SIGNOR; PMID 34199813]
11. RPS27A+UBE2D4 complex activates [this gene product] [SIGNOR; PMID 34199813]
12. RPS27A+UBE2E1 complex activates [this gene product] [SIGNOR; PMID 34199813]
13. RPS27A+UBE2E2 complex activates [this gene product] [SIGNOR; PMID 34199813]
14. RPS27A+UBE2E3 complex activates [this gene product] [SIGNOR; PMID 34199813]
15. RPS27A+UBE2G1 complex activates [this gene product] [SIGNOR; PMID 34199813]
16. RPS27A+UBE2G2 complex activates [this gene product] [SIGNOR; PMID 34199813]
17. RPS27A+UBE2H complex activates [this gene product] [SIGNOR; PMID 34199813]
18. RPS27A+UBE2I complex activates [this gene product] [SIGNOR; PMID 34199813]
19. RPS27A+UBE2J1 complex activates [this gene product] [SIGNOR; PMID 34199813]
20. RPS27A+UBE2J2 complex activates [this gene product] [SIGNOR; PMID 34199813]
21. RPS27A+UBE2K complex activates [this gene product] [SIGNOR; PMID 34199813]
22. RPS27A+UBE2L3 complex activates [this gene product] [SIGNOR; PMID 34199813]
23. RPS27A+UBE2L5 complex activates [this gene product] [SIGNOR; PMID 34199813]
24. RPS27A+UBE2L6 complex activates [this gene product] [SIGNOR; PMID 34199813]
25. RPS27A+UBE2M complex activates [this gene product] [SIGNOR; PMID 34199813]
26. RPS27A+UBE2N complex activates [this gene product] [SIGNOR; PMID 34199813]
27. RPS27A+UBE2NL complex activates [this gene product] [SIGNOR; PMID 34199813]
28. RPS27A+UBE2Q1 complex activates [this gene product] [SIGNOR; PMID 34199813]
29. RPS27A+UBE2Q2 complex activates [this gene product] [SIGNOR; PMID 34199813]
30. RPS27A+UBE2R2 complex activates [this gene product] [SIGNOR; PMID 34199813]
31. RPS27A+UBE2S complex activates [this gene product] [SIGNOR; PMID 34199813]
32. RPS27A+UBE2T complex activates [this gene product] [SIGNOR; PMID 34199813]
33. RPS27A+UBE2U complex activates [this gene product] [SIGNOR; PMID 34199813]
34. RPS27A+UBE2V1 complex activates [this gene product] [SIGNOR; PMID 34199813]
35. RPS27A+UBE2V2 complex activates [this gene product] [SIGNOR; PMID 34199813]
36. RPS27A+UBE2W complex activates [this gene product] [SIGNOR; PMID 34199813]
37. RPS27A+UBE2Z complex activates [this gene product] [SIGNOR; PMID 34199813]
38. UBA52+UBE2A complex activates [this gene product] [SIGNOR; PMID 34199813]
39. UBA52+UBE2B complex activates [this gene product] [SIGNOR; PMID 34199813]
40. UBA52+UBE2C complex activates [this gene product] [SIGNOR; PMID 34199813]
41. UBA52+UBE2D1 complex activates [this gene product] [SIGNOR; PMID 34199813]
42. UBA52+UBE2D2 complex activates [this gene product] [SIGNOR; PMID 34199813]
43. UBA52+UBE2D3 complex activates [this gene product] [SIGNOR; PMID 34199813]
44. UBA52+UBE2D4 complex activates [this gene product] [SIGNOR; PMID 34199813]
45. UBA52+UBE2E1 complex activates [this gene product] [SIGNOR; PMID 34199813]
46. UBA52+UBE2E2 complex activates [this gene product] [SIGNOR; PMID 34199813]
47. UBA52+UBE2E3 complex activates [this gene product] [SIGNOR; PMID 34199813]
48. UBA52+UBE2G1 complex activates [this gene product] [SIGNOR; PMID 34199813]
49. UBA52+UBE2G2 complex activates [this gene product] [SIGNOR; PMID 34199813]
50. UBA52+UBE2H complex activates [this gene product] [SIGNOR; PMID 34199813]
51. UBA52+UBE2I complex activates [this gene product] [SIGNOR; PMID 34199813]
52. UBA52+UBE2J1 complex activates [this gene product] [SIGNOR; PMID 34199813]
53. UBA52+UBE2J2 complex activates [this gene product] [SIGNOR; PMID 34199813]
54. UBA52+UBE2K complex activates [this gene product] [SIGNOR; PMID 34199813]
55. UBA52+UBE2L3 complex activates [this gene product] [SIGNOR; PMID 34199813]
56. UBA52+UBE2L5 complex activates [this gene product] [SIGNOR; PMID 34199813]
57. UBA52+UBE2L6 complex activates [this gene product] [SIGNOR; PMID 34199813]
58. UBA52+UBE2M complex activates [this gene product] [SIGNOR; PMID 34199813]
59. UBA52+UBE2N complex activates [this gene product] [SIGNOR; PMID 34199813]
60. UBA52+UBE2NL complex activates [this gene product] [SIGNOR; PMID 34199813]
61. UBA52+UBE2Q1 complex activates [this gene product] [SIGNOR; PMID 34199813]
62. UBA52+UBE2Q2 complex activates [this gene product] [SIGNOR; PMID 34199813]
63. UBA52+UBE2R2 complex activates [this gene product] [SIGNOR; PMID 34199813]
64. UBA52+UBE2S complex activates [this gene product] [SIGNOR; PMID 34199813]
65. UBA52+UBE2T complex activates [this gene product] [SIGNOR; PMID 34199813]
66. UBA52+UBE2U complex activates [this gene product] [SIGNOR; PMID 34199813]
67. UBA52+UBE2V1 complex activates [this gene product] [SIGNOR; PMID 34199813]
68. UBA52+UBE2V2 complex activates [this gene product] [SIGNOR; PMID 34199813]
69. UBA52+UBE2W complex activates [this gene product] [SIGNOR; PMID 34199813]
70. UBA52+UBE2Z complex activates [this gene product] [SIGNOR; PMID 34199813]
71. UBB+UBE2A complex activates [this gene product] [SIGNOR; PMID 34199813]
72. UBB+UBE2B complex activates [this gene product] [SIGNOR; PMID 34199813]
73. UBB+UBE2C complex activates [this gene product] [SIGNOR; PMID 34199813]
74. UBB+UBE2D1 complex activates [this gene product] [SIGNOR; PMID 34199813]
75. UBB+UBE2D2 complex activates [this gene product] [SIGNOR; PMID 34199813]
76. UBB+UBE2D3 complex activates [this gene product] [SIGNOR; PMID 34199813]
77. UBB+UBE2D4 complex activates [this gene product] [SIGNOR; PMID 34199813]
78. UBB+UBE2E1 complex activates [this gene product] [SIGNOR; PMID 34199813]
79. UBB+UBE2E2 complex activates [this gene product] [SIGNOR; PMID 34199813]
80. UBB+UBE2E3 complex activates [this gene product] [SIGNOR; PMID 34199813]
81. UBB+UBE2G1 complex activates [this gene product] [SIGNOR; PMID 34199813]
82. UBB+UBE2G2 complex activates [this gene product] [SIGNOR; PMID 34199813]
83. UBB+UBE2H complex activates [this gene product] [SIGNOR; PMID 34199813]
84. UBB+UBE2I complex activates [this gene product] [SIGNOR; PMID 34199813]
85. UBB+UBE2J1 complex activates [this gene product] [SIGNOR; PMID 34199813]
86. UBB+UBE2J2 complex activates [this gene product] [SIGNOR; PMID 34199813]
87. UBB+UBE2K complex activates [this gene product] [SIGNOR; PMID 34199813]
88. UBB+UBE2L3 complex activates [this gene product] [SIGNOR; PMID 34199813]
89. UBB+UBE2L5 complex activates [this gene product] [SIGNOR; PMID 34199813]
90. UBB+UBE2L6 complex activates [this gene product] [SIGNOR; PMID 34199813]
91. UBB+UBE2M complex activates [this gene product] [SIGNOR; PMID 34199813]
92. UBB+UBE2N complex activates [this gene product] [SIGNOR; PMID 34199813]
93. UBB+UBE2NL complex activates [this gene product] [SIGNOR; PMID 34199813]
94. UBB+UBE2Q1 complex activates [this gene product] [SIGNOR; PMID 34199813]
95. UBB+UBE2Q2 complex activates [this gene product] [SIGNOR; PMID 34199813]
96. UBB+UBE2R2 complex activates [this gene product] [SIGNOR; PMID 34199813]
97. UBB+UBE2S complex activates [this gene product] [SIGNOR; PMID 34199813]
98. UBB+UBE2T complex activates [this gene product] [SIGNOR; PMID 34199813]
99. UBB+UBE2U complex activates [this gene product] [SIGNOR; PMID 34199813]
100. UBB+UBE2V1 complex activates [this gene product] [SIGNOR; PMID 34199813]
101. UBB+UBE2V2 complex activates [this gene product] [SIGNOR; PMID 34199813]
102. UBB+UBE2W complex activates [this gene product] [SIGNOR; PMID 34199813]
103. UBB+UBE2Z complex activates [this gene product] [SIGNOR; PMID 34199813]
104. UBC+UBE2A complex activates [this gene product] [SIGNOR; PMID 34199813]
105. UBC+UBE2B complex activates [this gene product] [SIGNOR; PMID 34199813]
106. UBC+UBE2C complex activates [this gene product] [SIGNOR; PMID 34199813]
107. UBC+UBE2D1 complex activates [this gene product] [SIGNOR; PMID 34199813]
108. UBC+UBE2D2 complex activates [this gene product] [SIGNOR; PMID 34199813]
109. UBC+UBE2D3 complex activates [this gene product] [SIGNOR; PMID 34199813]
110. UBC+UBE2D4 complex activates [this gene product] [SIGNOR; PMID 34199813]
111. UBC+UBE2E1 complex activates [this gene product] [SIGNOR; PMID 34199813]
112. UBC+UBE2E2 complex activates [this gene product] [SIGNOR; PMID 34199813]
113. UBC+UBE2E3 complex activates [this gene product] [SIGNOR; PMID 34199813]
114. UBC+UBE2G1 complex activates [this gene product] [SIGNOR; PMID 34199813]
115. UBC+UBE2G2 complex activates [this gene product] [SIGNOR; PMID 34199813]
116. UBC+UBE2H complex activates [this gene product] [SIGNOR; PMID 34199813]
117. UBC+UBE2I complex activates [this gene product] [SIGNOR; PMID 34199813]
118. UBC+UBE2J1 complex activates [this gene product] [SIGNOR; PMID 34199813]
119. UBC+UBE2J2 complex activates [this gene product] [SIGNOR; PMID 34199813]
120. UBC+UBE2K complex activates [this gene product] [SIGNOR; PMID 34199813]
121. UBC+UBE2L3 complex activates [this gene product] [SIGNOR; PMID 34199813]
122. UBC+UBE2L5 complex activates [this gene product] [SIGNOR; PMID 34199813]
123. UBC+UBE2L6 complex activates [this gene product] [SIGNOR; PMID 34199813]
124. UBC+UBE2M complex activates [this gene product] [SIGNOR; PMID 34199813]
125. UBC+UBE2N complex activates [this gene product] [SIGNOR; PMID 34199813]
126. UBC+UBE2NL complex activates [this gene product] [SIGNOR; PMID 34199813]
127. UBC+UBE2Q1 complex activates [this gene product] [SIGNOR; PMID 34199813]
128. UBC+UBE2Q2 complex activates [this gene product] [SIGNOR; PMID 34199813]
129. UBC+UBE2R2 complex activates [this gene product] [SIGNOR; PMID 34199813]
130. UBC+UBE2S complex activates [this gene product] [SIGNOR; PMID 34199813]
131. UBC+UBE2T complex activates [this gene product] [SIGNOR; PMID 34199813]
132. UBC+UBE2U complex activates [this gene product] [SIGNOR; PMID 34199813]
133. UBC+UBE2V1 complex activates [this gene product] [SIGNOR; PMID 34199813]
134. UBC+UBE2V2 complex activates [this gene product] [SIGNOR; PMID 34199813]
135. UBC+UBE2W complex activates [this gene product] [SIGNOR; PMID 34199813]
136. UBC+UBE2Z complex activates [this gene product] [SIGNOR; PMID 34199813]
137. AR (Androgen receptor) regulates transcription of [this gene product] [HTRIdb; PMID 20610535]
138. Binding partners, no direction known: MLH1 [HINT, HPRD, HuRI, IntAct, SPIKE; PMID 27229929, 16189514, 29892012, 31515488, 32296183]; UBE2D1 [HPRD, SPIKE; PMID 11274149, 19549727]; UBE2D3 [BioGRID, HINT, Lit-BM-17, SPIKE; PMID 11435423, 19549727]; UBE2E1 [HPRD, SPIKE; PMID 11274149, 19549727]; UBE2L3 [HINT, HPRD, Lit-BM-17, SPIKE; PMID 11274149, 33961781, 19549727]; VCP [HPRD, HuRI, IntAct; PMID 15189447, 25416956, 32296183]

Intercellular roles and location: intracellular

Target: UBOX5
Identifier: O94941
Protein name: RING finger protein 37